Fosfomycin biosynthesis, phosphoenolpyruvate => fosfomycin
KEGG module M00903
Class: Pathway modules > Biosynthesis of other secondary metabolites > Biosynthesis of other antibiotics

## Reaction steps
1. Phosphoenolpyruvate => 3-Phosphonopyruvate. Phosphoenolpyruvate <=> 3-Phosphonopyruvate (R00661, EC 5.4.2.9); catalysed by phosphoenolpyruvate phosphomutase / 2-hydroxyethylphosphonate cytidylyltransferase (fom1, K23999).
2. 3-Phosphonopyruvate => Phosphonoacetaldehyde. 3-Phosphonopyruvate <=> Phosphonoacetaldehyde + CO2 (R04053, EC 4.1.1.82); catalysed by phosphonopyruvate decarboxylase (K09459).
3. Phosphonoacetaldehyde => 2-Hydroxyethylphosphonate. Phosphonoacetaldehyde + NADPH + H+ <=> 2-Hydroxyethylphosphonate + NADP+ (R08861); catalysed by phosphonoacetaldehyde reductase (fomC, K12901).
4. 2-Hydroxyethylphosphonate => Cytidine 5'-{[hydroxy(2-hydroxyethyl)phosphonoyl]phosphate}. 2-Hydroxyethylphosphonate + CTP <=> Cytidine 5'-{[hydroxy(2-hydroxyethyl)phosphonoyl]phosphate} + Diphosphate (R12498, EC 2.7.7.104); catalysed by phosphoenolpyruvate phosphomutase / 2-hydroxyethylphosphonate cytidylyltransferase (fom1, K23999).
5. Cytidine 5'-{[hydroxy(2-hydroxyethyl)phosphonoyl]phosphate} => Cytidine 5'-({hydroxy[(S)-2-hydroxypropyl]phosphonoyl}phosphate). 2 S-Adenosyl-L-methionine + Cytidine 5'-{[hydroxy(2-hydroxyethyl)phosphonoyl]phosphate} + Reduced acceptor <=> S-Adenosyl-L-homocysteine + 5'-Deoxyadenosine + L-Methionine + Cytidine 5'-({hydroxy[(S)-2-hydroxypropyl]phosphonoyl}phosphate) + Acceptor (R12497, EC 2.1.1.308); catalysed by phosphonoacetaldehyde methylase (fom3, K12902).
6. Cytidine 5'-({hydroxy[(S)-2-hydroxypropyl]phosphonoyl}phosphate) => (S)-2-Hydroxypropylphosphonate. Cytidine 5'-({hydroxy[(S)-2-hydroxypropyl]phosphonoyl}phosphate) + H2O <=> (S)-2-Hydroxypropylphosphonate + CMP (R12499, EC 3.6.1.-); catalysed by HPP-CMP hydrolase (fomD, K24000).
7. (S)-2-Hydroxypropylphosphonate => Fosfomycin. (S)-2-Hydroxypropylphosphonate + Hydrogen peroxide <=> Fosfomycin + 2 H2O (R08863, EC 1.11.1.23); catalysed by (S)-2-hydroxypropylphosphonic acid epoxidase (fom4, K12903).

## Required orthologs, block by block
1. phosphoenolpyruvate phosphomutase / 2-hydroxyethylphosphonate cytidylyltransferase (fom1, K23999)
2. phosphonopyruvate decarboxylase (K09459)
3. phosphonoacetaldehyde reductase (fomC, K12901)
4. phosphonoacetaldehyde methylase (fom3, K12902)
5. HPP-CMP hydrolase (fomD, K24000)
6. (S)-2-hydroxypropylphosphonic acid epoxidase (fom4, K12903)

## Logical definition
K23999 K09459 K12901 K12902 K24000 K12903

## Pathways
  Biosynthesis of various antibiotics (map00998)
  Metabolic pathways (map01100)
  Biosynthesis of secondary metabolites (map01110)

## References
  Woodyer RD et al. Heterologous production of fosfomycin and identification of the minimal biosynthetic gene cluster. Chem Biol 13:1171-82 (2006) doi:10.1016/j.chembiol.2006.09.007
  Hidaka T et al. Cloning and nucleotide sequence of fosfomycin biosynthetic genes of Streptomyces wedmorensis. Mol Gen Genet 249:274-80 (1995) PMID:7500951
